Type: protein
Organism: Homo sapiens

Targets:
1. [this protein] is a component of SF3b (complex). PMID 32140746
2. [this protein] is a component of U2 snRNP complex (complex). PMID 30765414

Regulator: SF3B5
Identifier: Q9BWJ5
Protein name: Splicing factor 3B subunit 5